nitrate reduction III (dissimilatory)

Source: MetaCyc pathway diagram

Processes:
1. 2 H+ + MQH2 [plasma membrane] + nitrate => nitrite + MQ [plasma membrane] + H2O + 2 H+ [outer membrane-bounded periplasmic space]
   catalysed by: NRZ (NarY, NarZ, NarV) (needs or is activated by bis(guanylyl molybdopterin cofactor) [plasma membrane], an iron-sulfur cluster [plasma membrane]) (inhibited by 2-n-heptyl-4-hydroxyquinoline-N-oxide [plasma membrane], potassium cyanide [plasma membrane], azide [plasma membrane], p-chloromercuribenzoate [plasma membrane]); NRA (NarI, NarG, NarH) (needs or is activated by a [3Fe-4S] iron-sulfur cluster [plasma membrane], bis(guanylyl molybdopterin cofactor) [plasma membrane], a [4Fe-4S] iron-sulfur cluster [plasma membrane]) (inhibited by azide [plasma membrane], stigmatellin [plasma membrane], 2-n-heptyl-4-hydroxyquinoline-N-oxide [plasma membrane], hydrogen cyanide [plasma membrane])
2. formate [outer membrane-bounded periplasmic space] + 2 H+ + MQ [plasma membrane] => H+ [outer membrane-bounded periplasmic space] + MQH2 [plasma membrane] + CO2 [outer membrane-bounded periplasmic space]
   catalysed by: FDH-O (FdoI, FdoH, FdoG); Fdh-N (FdnI, FdnG, FdnH) (needs or is activated by a [4Fe-4S] iron-sulfur cluster [plasma membrane], bis(guanylyl molybdopterin cofactor) [plasma membrane], ferroheme b [plasma membrane]) (inhibited by azide [plasma membrane], p-hydroxymercuribenzoate [plasma membrane], iodoacetamide [plasma membrane], O2 [plasma membrane], hydrogen cyanide [plasma membrane])

Identifier: PWY0-1321
